MNXR188858: Spermidine acetyltransferase (N8)

Reaction: acetyl-CoA + spermidine = N(8)-acetylspermidine + H(+) + CoA
Mass and charge balanced.
Compounds:
- acetyl-CoA (MNXM1104266; chebi:57288), C23H34N7O17P3S, charge -4, SMILES CC(=O)SCCNC(=O)CCNC(=O)[C@H](O)C(C)(C)COP(=O)([O-])OP(=O)([O-])OC[C@H]1O[C@@H](N2C=NC3=C2N=CN=C3N)[C@H](O)[C@@H]1OP(=O)([O-])[O-]
- spermidine (MNXM124; chebi:57834), C7H22N3, charge 3, SMILES [NH3+]CCCC[NH2+]CCC[NH3+]
- N(8)-acetylspermidine (MNXM1679; chebi:58535), C9H23N3O, charge 2, SMILES CC(=O)NCCCC[NH2+]CCC[NH3+]
- H(+) (MNXM1; mnx:PROTON), H, charge 1, SMILES [H+]
- CoA (MNXM727276; chebi:57287), C21H32N7O16P3S, charge -4, SMILES CC(C)(COP(=O)([O-])OP(=O)([O-])OC[C@H]1O[C@@H](N2C=NC3=C2N=CN=C3N)[C@H](O)[C@@H]1OP(=O)([O-])[O-])[C@@H](O)C(=O)NCCC(=O)NCCS
EC numbers: 2.3.1.57 (diamine N-acetyltransferase); 2.6.1.29 (diamine transaminase)

The same reaction in each source database:
- BiGG SPMDAT2 (Spermidine acetyltransferase (N8)): Coenzyme A + H+ + N8-Acetylspermidine = Acetyl-CoA + Spermidine
- MetaCyc RXN0-7165 (spermidine N8-acetyltransferase): acetyl-CoA + spermidine => N8-acetylspermidine + H+ + coenzyme A
- Rhea 28270: spermidine + acetyl-CoA = N(8)-acetylspermidine + CoA + H(+)
- ModelSEED rxn09265 (Spermidine acetyltransferase (N8); SPMDAT2; spermidine N8-acetyltransferase): Acetyl-CoA + Spermidine = CoA + H+ + N8-Acetylspermidine
- VMH RE1235C: Acetyl-CoA + Spermidine => h + Coenzyme A + N(8)-acetylspermidinium(2+)
- VMH SPMDAT2: Acetyl-CoA + Spermidine => h + Coenzyme A + N(8)-acetylspermidinium(2+)
